Organism: Homo sapiens

Complexes listed under this subunit:
- [this subunit] x2 [PDB; PDB:4f0d, PDB:6hxr, PDB:6w65, PDB:6hxs]

Subunit: PARP16